EC 6.2.1.35: acetate--[acyl-carrier protein] ligase

Other names: [acyl-carrier protein]:acetate ligase; ACP-SH:acetate ligase
Class: Ligases (EC 6.-.-.-) > Forming carbon-sulfur bonds (EC 6.2.-.-) > Acid--thiol ligases (EC 6.2.1.-)
Reaction catalysed:
- holo-[ACP] + acetate + ATP = acetyl-[ACP] + AMP + diphosphate
Rhea reactions: holo-[ACP] + acetate + ATP = acetyl-[ACP] + AMP + diphosphate (RHEA:31339)
Comments:
- This enzyme, from the anaerobic bacterium Malonomonas rubra, is a component of the multienzyme complex EC 7.2.4.4.
- The enzyme uses the energy from hydrolysis of ATP to convert the thiol group of the acyl-carrier-protein-bound 2'-(5-phosphoribosyl)-3'-dephospho-CoA cofactor into its acetyl thioester.

Swiss-Prot proteins (1 in 1 organisms):
- Malonomonas rubra: madH (O06928)
